MNXR150462: reaction in the MetaNetX namespace

Reaction: S-methyl-5'-thioadenosine (MNXM1101977) + N-butyryl-L-homoserine lactone (MNXM739059) + acyl carrier protein = (S)-S-adenosyl-L-methionine (MNXM1363766) + Butyryl-[acp] (MNXM728732)
Not balanced or not checked.
EC numbers: 2.5.1

The same reaction in each source database:
- SABIO-RK 7009: S-Adenosyl-L-methionine + Butyryl-[acp] = 5'-Deoxy-5'-(methylthio)adenosine + Holo-[acyl-carrier protein] + N-Butyryl-L-homoserine lactone
